Eci2 (MGI:MGI:1346064)
Organism: Mus musculus
Type: Gene Ontology causal activity model

Annotated activities:
- Eci2 has delta(3)-delta(2)-enoyl-CoA isomerase activity [direct assay: PMID 24344334]
Other statements:
- Eci2 (located in mitochondrion) [direct assay: PMID 24344334]
- Eci2 (located in peroxisome) [direct assay: PMID 24344334]